Serum paraoxonase/arylesterase 2 (gene PON2, UniProt Q58DS7, BMDBP00946)

Organism: Bos taurus
Type: enzyme
EC: 3.1.1.2, 3.1.1.81
General function: Involved in aryldialkylphosphatase activity
Specific function: Capable of hydrolyzing lactones and a number of aromatic carboxylic acid esters.

Associated metabolites
Acetic acid